Organism: Homo sapiens
Source: CollecTRI2
Regulator class: DNA-binding transcription factor
Content: signed links from curated resources and from text mining of abstracts (ExTRI2); counts in brackets are statements of an increase or a decrease

Activated targets (36):
- CCL20 (C-C motif chemokine ligand 20): ExTRI2; PMID 25866971
- SQSTM1 (sequestosome 1): TRRUST; PMID 12700667
- IL33 (interleukin 33): ExTRI2; PMID 25866971
- TFF1 (trefoil factor 1): ExTRI2; PMID 23665202
- GCNT3 (glucosaminyl (N-acetyl) transferase 3, mucin type): ExTRI2; PMID 23665202
- FOXJ1 (forkhead box J1): ExTRI2; PMID 17347682
- NDRG1 (N-myc downstream regulated 1): ExTRI2 (5 up, 0 down); PMID 26965996, 21780100
- CSF2 (colony stimulating factor 2): ExTRI2; PMID 25866971
- CEACAM5 (CEA cell adhesion molecule 5): ExTRI2; PMID 31443657
- TFF2 (trefoil factor 2): ExTRI2; PMID 20801882
- NUP62 (nucleoporin 62): ExTRI2 (3 up, 0 down); PMID 12700667
- VTCN1 (V-set domain containing T cell activation inhibitor 1): ExTRI2; PMID 19763888
- CEACAM6 (CEA cell adhesion molecule 6): ExTRI2; PMID 19763888
- CDKN1A (cyclin dependent kinase inhibitor 1A): ExTRI2, GEREDB, NTNU Curated (3 up, 0 down); PMID 20139077, 19830706, 23921628, 12907642
- GALNT7 (polypeptide N-acetylgalactosaminyltransferase 7): ExTRI2 (3 up, 0 down); PMID 37633945
- NR4A1 (nuclear receptor subfamily 4 group A member 1): ExTRI2 (3 up, 0 down); PMID 34667150
- SERPINB5 (serpin family B member 5): ExTRI2, TRRUST (7 up, 0 down); PMID 12907642, 26965996, 21780100
- MIR448 (microRNA 448): ExTRI2 (2 up, 0 down); PMID 33328586
- KLK3 (kallikrein related peptidase 3): ExTRI2, TRRUST (13 up, 0 down); PMID 16237704, 17483333, 20850842, 15882048, 15523673, 11809674, 10625666, 21764212 and 4 more
- MUC5AC (mucin 5AC, oligomeric mucus/gel-forming): ExTRI2 (17 up, 1 down); PMID 21275604, 31596609, 23149934, 25376946, 29579396, 34139546, 28255028, 34822557 and 4 more
- OPA1 (OPA1 mitochondrial dynamin like GTPase): ExTRI2; PMID 36809297
- SOX17 (SRY-box transcription factor 17): ExTRI2; PMID 17347682
- MSMB (microseminoprotein beta): ExTRI2; PMID 31443657
- SPINK4 (serine peptidase inhibitor Kazal type 4): ExTRI2, TRRUST (2 up, 0 down); PMID 19786015
- SLC67A1 (solute carrier family 67 member 1): ExTRI2; PMID 32490214
- SLC67A1-AS (SLC67A1 antisense RNA): ExTRI2; PMID 32490214
- MUC2 (mucin 2, oligomeric mucus/gel-forming): ExTRI2, TRRUST (2 up, 0 down); PMID 19786015
- BTG2 (BTG anti-proliferation factor 2): ExTRI2 (5 up, 0 down); PMID 21780100, 26965996
- AGR2 (anterior gradient 2, protein disulphide isomerase family member): ExTRI2, TRRUST, DoRothEA_A (4 up, 0 down); PMID 19786015, 28011616
- CCL28 (C-C motif chemokine ligand 28): ExTRI2 (3 up, 0 down); PMID 38035446
- CDH1 (cadherin 1): ExTRI2, TRRUST (8 up, 0 down); PMID 23449978, 25108016, 21779485, 23708459, 28881746, 26965996
- S100A7 (S100 calcium binding protein A7): ExTRI2; PMID 19763888
- SCGB1A1 (secretoglobin family 1A member 1): ExTRI2; PMID 17347682
- CREB3L4 (cAMP responsive element binding protein 3 like 4): ExTRI2; PMID 27853318
- TSLP (thymic stromal lymphopoietin): ExTRI2; PMID 25866971
- MUC5B (mucin 5B, oligomeric mucus/gel-forming): ExTRI2 (5 up, 0 down); PMID 29579396, 28255028

Repressed targets (30):
- AR (androgen receptor): ExTRI2; PMID 24375440, 28811384
- AURKB (aurora kinase B): ExTRI2; PMID 25254494
- BIRC5 (baculoviral IAP repeat containing 5): GEREDB, NTNU Curated; PMID 16897429, 18567002, 21446014
- CCL2 (C-C motif chemokine ligand 2): ExTRI2 (1 up, 3 down); PMID 29477409
- CCNA2 (cyclin A2): ExTRI2; PMID 25254494
- CCNB1 (cyclin B1): ExTRI2; PMID 25254494
- CCND1 (cyclin D1): ExTRI2; PMID 23376423
- CDC25B (cell division cycle 25B): ExTRI2; PMID 25254494
- CDH2 (cadherin 2): ExTRI2; PMID 26965996
- CKS1B (CDC28 protein kinase regulatory subunit 1B): ExTRI2; PMID 25254494
- CTNNB1 (catenin beta 1): ExTRI2 (0 up, 2 down); PMID 23376423, 28390865
- DOT1L (DOT1 like histone lysine methyltransferase): ExTRI2; PMID 33328586
- FOXA2 (forkhead box A2): ExTRI2 (0 up, 2 down); PMID 21275604, 32034274
- FOXM1 (forkhead box M1): ExTRI2 (1 up, 4 down); PMID 30076647, 25254494
- IFNB1 (interferon beta 1): ExTRI2; PMID 23012424
- ITGB3 (integrin subunit beta 3): ExTRI2; PMID 30982973
- LTF (lactotransferrin): ExTRI2; PMID 31443657
- MMP13 (matrix metallopeptidase 13): ExTRI2, SIGNOR (0 up, 5 down); PMID 22761428
- MMP9 (matrix metallopeptidase 9): ExTRI2, TRRUST, SIGNOR, GEREDB (0 up, 11 down); PMID 20550708, 22761428, 24898171, 34452613
- PLAU (plasminogen activator, urokinase): ExTRI2, NTNU Curated (0 up, 3 down); PMID 18579687, 19830706, 21446014, 12907642
- PLAUR (plasminogen activator, urokinase receptor): TRRUST; PMID 12907642
- PLK1 (polo like kinase 1): ExTRI2; PMID 25254494
- PXN (paxillin): ExTRI2; PMID 30982973
- SNAI1 (snail family transcriptional repressor 1): ExTRI2; PMID 26965996
- SNAI2 (snail family transcriptional repressor 2): ExTRI2 (0 up, 4 down); PMID 21779485, 26965996, 28881746, 36276640
- STMN1 (stathmin 1): ExTRI2, NTNU Curated (0 up, 4 down); PMID 22378487
- TGFBI (transforming growth factor beta induced): ExTRI2; PMID 28811384
- TWIST1 (twist family bHLH transcription factor 1): ExTRI2 (0 up, 2 down); PMID 29848555
- VIM (vimentin): ExTRI2 (0 up, 2 down); PMID 26965996, 28881746
- YAP1 (Yes1 associated transcriptional regulator): ExTRI2; PMID 31835563

Targets with no sign in the literature, given a positive sign by the database's default rules (10):
- RNU6-1 (RNA, U6 small nuclear 1): NTNU Curated; PMID 8454634
- ZBTB46 (zinc finger and BTB domain containing 46): ExTRI2; PMID 30312731
- KLK2 (kallikrein related peptidase 2): ExTRI2; PMID 12124798
- ATOH1 (atonal bHLH transcription factor 1): ExTRI2; PMID 28174757
- KRT18 (keratin 18): ExTRI2; PMID 29848555
- CDKN2A (cyclin dependent kinase inhibitor 2A): HTRI; PMID 19340300
- MMP7 (matrix metallopeptidase 7): ExTRI2; PMID 19549527
- ANG (angiogenin): ExTRI2; PMID 19549527
- FCGR1A (Fc gamma receptor Ia): ExTRI2; PMID 16237540
- LASP1 (LIM and SH3 protein 1): ExTRI2; PMID 20461080

Regulator: SPDEF (SAM pointed domain containing ETS transcription factor)
